Pathway figure: Hostile, Hypoxia-A2-Adenosinergic Tumor Biology as the Next Barrier to the Tumor Immunologists
Paper: Hostile, Hypoxia-A2-Adenosinergic Tumor Biology as the Next Barrier to the Tumor Immunologists. Michail V. Sitkovsky, et al. Cancer Immunol Res. ;2(7):598-605. PMC4331061, F2
Candidate Homo sapiens genes, from OCR of the figure and alias matching: ADORA2A, ENTPD1, NT5E, PRKAR1A, PRKAR1B, PRKAR2A, PRKAR2B, PRKACA, PRKACB, PRKACG, HIF1A, IGKV2D-29

Caption: The shown anti-hypoxia—A2-adenosinergic drugs exist since fortuitously they have been developed for other therapeutic indications. 1) The inhibitors of hypoxia-HIF1 alpha stage –including the inhibitors of HIF-1alpha-can be used in order to weaken the hypoxia and promote the destabilization and degradation of HIF-1alpha in anti-tumor T and NK cells. 2) Blockers or inhibitors of CD39 ecto-ATPase/ADPase and CD73 5′-nucleotidase may be used to prevent the accumulation of extracellular adenosine in TME and thereby decrease the intensity of immunosuppressive signaling through A2AR or A2BR. 3) The commercially available stabilized adenosine deaminase preparations may be tested to degrade the extracellular adenosine. Alternatively, the enzymes such as adenosine kinase may be tested for the ability to decrease the levels of extracellular adenosine by re-phosphorylating it into AMP. 4) Antagonists of A2A adenosine receptor compete with the tissue-produced adenosine for binding to the same binding site of adenosine receptor, but –in contrast to endogenously generated adenosine, antagonists do not activate the A2AR receptor to increase the intracellular cAMP levels.
